Type: complex
Organism: Homo sapiens

Targets:
1. [this complex] up-regulates the activity of GNAS by binding. PMID 12196109

Regulator: Adrenomedullin receptor AM2 complex
Identifier: SIGNOR-C665
Members: RAMP3, CALCRL